# notch receptor 2
Class: protein
Family: Notch receptors
Genes: human NOTCH2; mouse Notch2; rat Notch2

Ligands:
- Jagged2 [JAG2] (agonist, activation; mouse; PMID 10958687)
- tarextumab (antibody, binding, selective; pKd 10.0; human)